MNXR109260: reaction in the MetaNetX namespace

Reaction: Reduced acceptor (MNXM1102419) + uroporphyrinogen I (MNXM726770) = uroporphyrin I (MNXM741452) + Acceptor (MNXM8975)
Not balanced or not checked.
Compounds:
- Reduced acceptor (MNXM1102419; keggC:C00030)
- uroporphyrinogen I (MNXM726770; chebi:62626), C40H36N4O16, charge -8, SMILES O=C([O-])CCC1=C2CC3=C(CC(=O)[O-])C(CCC(=O)[O-])=C(CC4=C(CC(=O)[O-])C(CCC(=O)[O-])=C(CC5=C(CC(=O)[O-])C(CCC(=O)[O-])=C(CC(=C1CC(=O)[O-])N2)N5)N4)N3
- uroporphyrin I (MNXM741452; chebi:27484), C40H38N4O16, charge 0, SMILES O=C(O)CCC1=C2/C=C3\N=C(/C=C4\N/C(=C\C5=N/C(=C\C(=C1CC(=O)O)N2)C(CCC(=O)O)=C5CC(=O)O)C(CCC(=O)O)=C4CC(=O)O)C(CCC(=O)O)=C3CC(=O)O
- Acceptor (MNXM8975; keggC:C00028)

The same reaction in each source database:
- KEGG R04971: Uroporphyrinogen I + Reduced acceptor <=> Uroporphyrin I + Acceptor + 6 H+
